Organism: Desulfovibrio desulfuricans G20
Source: RegPrecise 3
Regulator type: Transcription factor
Regulation mode: activator
Size: 1 genes in 1 operons
Method: comparative genomics reconstruction; positions are relative to the first gene's start codon

Regulated operons:
- ald. Sites: CGGTTTGATTTATGTCCA at -331 (score 5.1); TGGTTTGATTTTTGACCA at -311 (score 5.4); TGGTTTGTTTTTTTACCA at -241 (score 5.5). Genes: ald (Dde_1553): Alanine dehydrogenase (EC 1.4.1.1).

Regulon: DVU0569 regulon
Biological process: Amino acid metabolism
Regulator family: Fis
Regulator locus tag: Dde_1552
Regulog: DVU0569 - Desulfovibrionales
